IARS2 (Homo sapiens): relations recorded in Comparative Toxicogenomics Database
This database curates links between chemicals and genes. Its gene-to-gene pairs are inferred by rule, often only because both genes are linked to the same chemical, so the cited papers may not show a direct effect.

IARS2 has its expression controlled by INS [PMID 28628672].
IARS2 is affected by 2-amino-14,16-dimethyloctadecan-3-ol [PMID 32044396]; 3-isobutyl-1-methyl-7H-xanthine [PMID 28628672]; 4,4'-sulfonyldiphenol [PMID 34186270]; 4-hydroxyphenyl retinamide [PMID 16570282]; Lactic Acid [PMID 30851411]; N(alpha)-methyl-L-tryptophan [PMID 31054353]; Resveratrol [PMID 23557933]; all-trans-retinoic acid [PMID 33167477]; aristolochic acid A [PMID 33212167]; azoxystrobin [PMID 33512557]; bisphenol A [PMID 30903817, 32145629, 37567409]; bisphenol F [PMID 28628672]; chloropicrin [PMID 26352163]; cobalt dichloride [PMID 19320972]; cyclosporin A [PMID 25562108]; dexamethasone [PMID 28628672]; doxorubicin [PMID 29803840]; indometacin [PMID 28628672]; ivermectin [PMID 32959892]; methyl methanesulfonate [PMID 23649840]; paracetamol [PMID 21420995, 25704631, 29067470, 31059760]; perfluorooctane-1-sulfonic acid [PMID 24301089]; picoxystrobin [PMID 33512557]; ribonucleotide; rotenone [PMID 33512557].
IARS2 is affected by uranium atom [PMID 15672453].